microRNA: hsa-miR-23b-3p
Species: Homo sapiens
Database: miRTarBase
Content: experimentally tested microRNA to target interactions; genes are those of the organism named

Repressed targets with strong evidence (36):
- CCNG1 (cyclin G1): Luciferase reporter assay; PMID 26872615
- TGIF1 (TGFB induced factor homeobox 1): In situ hybridization, Luciferase reporter assay, qRT-PCR, Western blot; PMID 27306475
- HMGB2 (high mobility group box 2): Immunohistochemistry, Luciferase reporter assay, qRT-PCR, Western blot (site AAUUAUUUUGCUAAGAAUGUGAA, AAUUAUUUUGCUAACUUACACUA); PMID 25996293
- G3BP2 (G3BP stress granule assembly factor 2): Luciferase reporter assay, qRT-PCR, Western blot; PMID 26839366
- GJA1 (gap junction protein alpha 1): Luciferase reporter assay, qRT-PCR, Western blot (site UUUAGUCAUU---AAUGUGAG); PMID 26283635
- NFATC3 (nuclear factor of activated T cells 3): Immunohistochemistry (IHC), Immunoprecipitaion (IP), Luciferase reporter assay, qRT-PCR, Western blotting; PMID 33840258
- RGS5 (regulator of G protein signaling 5): Luciferase reporter assay; PMID 25810883
- PTK2B (protein tyrosine kinase 2 beta): Luciferase reporter assay, qRT-PCR, Western blot (site ugaAAUUUAUUUAAUGUGAg); PMID 28262617
- NACC1 (nucleus accumbens associated 1): Luciferase reporter assay, Western blotting, qRT-PCR (site CCAGUCCUAGAGAUCUUGCAUUC//GAGACCAGCGGUUUGGGGAAGUUU); PMID 38577025
- ZEB1 (zinc finger E-box binding homeobox 1): Luciferase reporter assay, Western blot (site ATTATGTTTTTTAAAATGTGAG); PMID 23844063
- RUNX2 (RUNX family transcription factor 2): In situ hybridization, Luciferase reporter assay, qRT-PCR, Western blot (site AGUUCAUCCAGGCACAAUGUGAU); In situ hybridization, Luciferase reporter assay, qRT-PCR, Western blot; PMID 24613919, 33713529
- NOTCH1 (notch receptor 1): Reporter assay; PMID 17150773
- MET (MET proto-oncogene, receptor tyrosine kinase): Luciferase reporter assay, qRT-PCR, Western blot, Reporter assay;Western blot;qRT-PCR (site GCUGUAGUGCAGUGGUGUGAU, CUCUGAUCUAAUGAAUGUGAA); qRT-PCR, Luciferase reporter assay, Western blot; Luciferase reporter assay, qRT-PCR, Western blot; PMID 19490101, 25405368, 28077801
- TMEM64 (transmembrane protein 64): Luciferase reporter assay, Western blot (site AAUGUGA, ACACUGA); PMID 27606130
- VEPH1 (ventricular zone expressed PH domain containing 1): Luciferase reporter assay, Western blotting, Microarray, qRT-PCR, ELISA (site GUAAU/AAUGGA); PMID 34903122
- VHL (von Hippel-Lindau tumor suppressor): Luciferase reporter assay (site AAUAAGUUUUUGCUAAAUGUGAG); PMID 22649212
- PRKACB (protein kinase cAMP-activated catalytic subunit beta): Luciferase reporter assay, qRT-PCR (site TCAAATGAAATAATGTATGTGAA); Luciferase reporter assay, Immunocytochemistry, Western blot (site TCAAATGAAATAATGTATGTGAA); PMID 22449550, 24916040
- TAB3 (TGF-beta activated kinase 1 (MAP3K7) binding protein 3): Luciferase reporter assay (site AACAAAAUGUUUUAAAAUGUGAU, AAUGAUGUAUCCUGGAAUGUGAA); PMID 22660635
- PLAU (plasminogen activator, urokinase): Luciferase reporter assay, qRT-PCR, Western blot (site GGCUGUGAGUGUAAGUGUGAG, AAGUGAUCAAUAAAAUGUGAU); qRT-PCR, Western blot; PMID 19490101, 21242962
- PRAP1 (proline rich acidic protein 1): Reporter assay;Western blot;qRT-PCR; PMID 19490101
- SRC (SRC proto-oncogene, non-receptor tyrosine kinase): Luciferase reporter assay; PMID 23074286
- ATG12 (autophagy related 12): Immunohistochemistry, Luciferase reporter assay, qRT-PCR, Western blot (site GAAUGGACUCAGAAAAAUGUGAU, GAAUGGACUCAGAACUUACACUU); Immunohistochemistry, Luciferase reporter assay, qRT-PCR, Western blot (site GAAUGGACUCAGAAAAAUGUGAU, UAGUAAAUCGAAUGUAAUGUGAA); PMID 25996293, 23916944
- HMGA2 (high mobility group AT-hook 2): Luciferase reporter assay; PMID 24681352
- RAI14 (retinoic acid induced 14): Immunohistochemistry (IHC), Immunoprecipitaion (IP), Luciferase reporter assay, qRT-PCR, Western blotting (site AAAAUGCUCCAAAGAAAUGUGAA); PMID 33840258
- PTEN (phosphatase and tensin homolog): Luciferase reporter assay (site auuuuuccuuuggaaugugaa); PMID 23189187
- ETS1 (ETS proto-oncogene 1, transcription factor): Luciferase reporter assay, qRT-PCR, Western blot (site AGAGCAUUUCAAUAAAAUGUGAC); PMID 26041881
- SIRT1 (sirtuin 1): Luciferase reporter assay, Microarray, qRT-PCR, Western blot; PMID 26687158
- NOTCH2 (notch receptor 2): Luciferase reporter assay, qRT-PCR, Western blot (site GGUUUGGAGAAAGGGAAUGUGAA); PMID 26041881
- CHUK (component of inhibitor of nuclear factor kappa B kinase complex): Luciferase reporter assay (site UUAUUUGUCUUAAAAAAUGUGAA); PMID 22660635
- TAB2 (TGF-beta activated kinase 1 (MAP3K7) binding protein 2): Luciferase reporter assay (site UUCAUCUGCAGUUCUAUGUGAA); PMID 22660635
- TUSC7 (tumor suppressor candidate 7): ChIP-seq, Luciferase reporter assay, Microarray, qRT-PCR, Western blot (site gaccugCACUGAGAAAAUGUGAc); Luciferase reporter assay (site CCTGCACTGAGAAAATGTGAC, CCTGGTGACTCTTTTACTCTC); PMID 25765901, 27766072
- PRDX3 (peroxiredoxin 3): Luciferase reporter assay; PMID 24828865
- RRAS2 (RAS related 2): Luciferase reporter assay (site UAUAGGGUUUUUUUUAAUGUGAA); PMID 24391759
- MARCKS (myristoylated alanine rich protein kinase C substrate): Luciferase reporter assay; PMID 24985346
- VCAN (versican): Luciferase reporter assay, Western blot; PMID 28035060
- CA2 (carbonic anhydrase 2): Luciferase reporter assay, qRT-PCR, Western blot; PMID 24670789

Weak evidence from CLASH, PMID 23622248 (140):
- PPP1CB (protein phosphatase 1 catalytic subunit beta)
- UQCRC2 (ubiquinol-cytochrome c reductase core protein 2)
- CD302 (CD302 molecule)
- SSRP1 (structure specific recognition protein 1)
- DHX33 (DEAH-box helicase 33)
- STK11IP (serine/threonine kinase 11 interacting protein)
- CDCA8 (cell division cycle associated 8)
- E2F4 (E2F transcription factor 4)
- EEF1A1 (eukaryotic translation elongation factor 1 alpha 1)
- MPV17 (mitochondrial inner membrane protein MPV17)
- ITFG1 (integrin alpha FG-GAP repeat containing 1)
- HNRNPUL1 (heterogeneous nuclear ribonucleoprotein U like 1)
- CUL4A (cullin 4A)
- HACL2 (2-hydroxyacyl-CoA lyase 2)
- CCT7 (chaperonin containing TCP1 subunit 7)
- RPL19 (ribosomal protein L19)
- GTF2I (general transcription factor IIi)
- WDR54 (WD repeat domain 54)
- XPO1 (exportin 1)
- HNRNPL (heterogeneous nuclear ribonucleoprotein L)
- MT-CO1 (mitochondrially encoded cytochrome c oxidase I)
- ATP1A1 (ATPase Na+/K+ transporting subunit alpha 1)
- WWP2 (WW domain containing E3 ubiquitin protein ligase 2)
- MAP4 (microtubule associated protein 4)
- DNMBP (dynamin binding protein)
- PRR14L (proline rich 14 like)
- ECH1 (enoyl-CoA hydratase 1)
- CDK2 (cyclin dependent kinase 2)
- CATSPERB (catsper channel auxiliary subunit beta)
- GHITM (growth hormone inducible transmembrane protein)
- RMND5A (required for meiotic nuclear division 5 homolog A)
- DDX27 (DEAD-box helicase 27)
- DDX47 (DEAD-box helicase 47)
- RRAGD (Ras related GTP binding D)
- PDCD6IP (programmed cell death 6 interacting protein)
- HK1 (hexokinase 1)
- HNRNPK (heterogeneous nuclear ribonucleoprotein K)
- NPM1 (nucleophosmin 1)
- IFT38 (intraflagellar transport 38)
- H4C15 (H4 clustered histone 15)
- C8orf33 (chromosome 8 open reading frame 33)
- BCS1L (BCS1 ubiquinol-cytochrome c reductase complex chaperone)
- FAM168B (family with sequence similarity 168 member B)
- ABCC1 (ATP binding cassette subfamily C member 1 (ABCC1 blood group))
- ATXN10 (ataxin 10)
- EWSR1 (EWS RNA binding protein 1)
- CEP104 (centrosomal protein 104)
- GANAB (glucosidase II alpha subunit)
- DGCR2 (DiGeorge syndrome critical region gene 2)
- GAPDH (glyceraldehyde-3-phosphate dehydrogenase)
- PSMD14 (proteasome 26S subunit, non-ATPase 14)
- ALDOA (aldolase, fructose-bisphosphate A)
- SLC9A6 (solute carrier family 9 member A6)
- MED13L (mediator complex subunit 13L)
- PI4KB (phosphatidylinositol 4-kinase beta)
- AMOTL1 (angiomotin like 1)
- USP31 (ubiquitin specific peptidase 31)
- ABCF1 (ATP binding cassette subfamily F member 1)
- RBPMS2 (RNA binding protein, mRNA processing factor 2)
- FLNA (filamin A)
- EP300 (EP300 lysine acetyltransferase)
- EMC1 (ER membrane protein complex subunit 1)
- ABCC4 (ATP binding cassette subfamily C member 4 (PEL blood group))
- LASP1 (LIM and SH3 protein 1)
- KANSL1 (KAT8 regulatory NSL complex subunit 1)
- TNRC6B (trinucleotide repeat containing adaptor 6B)
- CYB561D1 (cytochrome b561 family member D1)
- SUPT7L (SPT7 like, STAGA complex subunit gamma)
- PHF10 (PHD finger protein 10)
- ATF7IP (activating transcription factor 7 interacting protein)
- DMTN (dematin actin binding protein)
- RPS27A (ribosomal protein S27a)
- RAB5B (RAB5B, member RAS oncogene family)
- PRDX1 (peroxiredoxin 1)
- MLLT6 (MLLT6, PHD finger containing)
- SLC6A15 (solute carrier family 6 member 15)
- CDC73 (cell division cycle 73)
- INPP4A (inositol polyphosphate-4-phosphatase type I A)
- CMTM4 (CKLF like MARVEL transmembrane domain containing 4)
- AARS2 (alanyl-tRNA synthetase 2, mitochondrial)
- UNC45A (unc-45 myosin chaperone A)
- ILF2 (interleukin enhancer binding factor 2)
- MSH6 (mutS homolog 6)
- ZMYM2 (zinc finger MYM-type containing 2)
- CPSF7 (cleavage and polyadenylation specific factor 7)
- TCF25 (TCF25 ribosome quality control complex subunit)
- ACTN4 (actinin alpha 4)
- GNA12 (G protein subunit alpha 12)
- HERC3 (HECT and RLD domain containing E3 ubiquitin protein ligase 3)
- UBR3 (ubiquitin protein ligase E3 component n-recognin 3)
- SOS1 (SOS Ras/Rac guanine nucleotide exchange factor 1)
- CRKL (CRK like proto-oncogene, adaptor protein)
- SNU13 (small nuclear ribonucleoprotein 13)
- KDM1A (lysine demethylase 1A)
- BCL2L1 (BCL2 like 1)
- BCL7B (BAF chromatin remodeling complex subunit BCL7B)
- PLOD1 (procollagen-lysine,2-oxoglutarate 5-dioxygenase 1)
- RACK1 (receptor for activated C kinase 1)
- CCNB2 (cyclin B2)
- ATP5F1A (ATP synthase F1 subunit alpha)
- EIF4A1 (eukaryotic translation initiation factor 4A1)
- SORCS2 (sortilin related VPS10 domain containing receptor 2)
- INTS11 (integrator complex subunit 11)
- IMPDH2 (inosine monophosphate dehydrogenase 2)
- CSDE1 (cold shock domain containing E1)
- DIAPH1 (diaphanous related formin 1)
- ZNFX1 (zinc finger NFX1-type containing 1)
- LBR (lamin B receptor)
- CLTA (clathrin light chain A)
- SBF1 (SET binding factor 1)
- CAP1 (cyclase associated actin cytoskeleton regulatory protein 1)
- RAD51 (RAD51 recombinase)
- PSAP (prosaposin)
- NSD1 (nuclear receptor binding SET domain protein 1)
- KLHL2 (kelch like family member 2)
- NMT1 (N-myristoyltransferase 1)
- DNAJC5 (DnaJ heat shock protein family (Hsp40) member C5)
- COPA (coat protein complex I subunit alpha)
- PANK2 (pantothenate kinase 2)
- HIF1AN (hypoxia inducible factor 1 subunit alpha inhibitor)
- AP4B1 (adaptor related protein complex 4 subunit beta 1)
- PRPF6 (pre-mRNA processing factor 6)
- SYDE2 (synapse defective Rho GTPase homolog 2)
- RPN2 (ribophorin II)
- PPARGC1B (PPARG coactivator 1 beta)
- SOCS6 (suppressor of cytokine signaling 6)
- TSR1 (TSR1 ribosome maturation factor)
- TPCN1 (two pore segment channel 1)
- CDC20 (cell division cycle 20)
- RPL22 (ribosomal protein L22)
- BBS12 (Bardet-Biedl syndrome 12)
- DONSON (DNA replication fork stabilization factor DONSON)
- RAF1 (Raf-1 proto-oncogene, serine/threonine kinase)
- TCP1 (t-complex 1)
- GNS (glucosamine (N-acetyl)-6-sulfatase)
- SLC16A1 (solute carrier family 16 member 1)
- C11orf68 (chromosome 11 open reading frame 68)
- PPM1A (protein phosphatase, Mg2+/Mn2+ dependent 1A)
- JAK1 (Janus kinase 1)
- ITPR3 (inositol 1,4,5-trisphosphate receptor type 3)

Weak evidence from HITS-CLIP, PMID 19536157 (4):
BSDC1, CENPM, FAM91A1, PALS2

Weak evidence from HITS-CLIP, PMID 21572407 (1):
DYNC2LI1

Weak evidence from HITS-CLIP, PMID 23313552 (11):
ADAM17 MMGT1 PTGFRN PTPDC1 RNF38 RNMT TOPBP1 USP5 ZNF253 ZNF267 ZNF682

Weak evidence from HITS-CLIP, PMID 23824327 (21):
BTLA, CELF1, CRLS1, EN2, FBN2, FNIP1, FOXR2, HAPLN1, NDUFV3, PLAG1, RPSA2, S100A7A, SLC35G3, SNTG1, SOD2, TBL2, THUMPD3, TLR6, TNFAIP8, ZNF319, ZNF550

Weak evidence from HITS-CLIP, PMID 28735896 (1):
P2RY11

Weak evidence from PAR-CLIP, PMID 20371350 (12):
ADD3, ARL6IP1, LMAN2, LMNB1, PTPN14, QSER1, RPP14, SEMA6D, SWAP70, TPM3, WEE1, ZNF117

Weak evidence from PAR-CLIP, PMID 21572407 (12):
TNFAIP3, FAM222B, C2orf69, FUT4, ZNF273, SESN2, ZIK1, TSNAX, RPL7L1, TRIM59, BRWD1, ZCCHC2

Weak evidence from PAR-CLIP, PMID 22012620 (19):
ACSS3 ADAM28 CEP57L1 DNAJC21 ERBIN ETNK1 JMJD1C KIAA1210 MAP1B MC2R MTAP NLGN4X NOL11 PIGM PPIC RNF111 STAMBPL1 TOR1AIP1 ZNF138

Weak evidence from PAR-CLIP, PMID 22100165 (1):
ZNF704

Weak evidence from PAR-CLIP, PMID 23446348 (12):
- DOCK4 (dedicator of cytokinesis 4)
- DSTN (destrin, actin depolymerizing factor)
- HS2ST1 (heparan sulfate 2-O-sulfotransferase 1)
- PNRC2 (proline rich nuclear receptor coactivator 2)
- SSR1 (signal sequence receptor subunit 1)
- VAV3 (vav guanine nucleotide exchange factor 3)
- VCAM1 (vascular cell adhesion molecule 1)
- ZNF208 (zinc finger protein 208)
- ZNF257 (zinc finger protein 257)
- ZNF268 (zinc finger protein 268)
- ZNF578 (zinc finger protein 578)
- ZNF701 (zinc finger protein 701)

Weak evidence from PAR-CLIP, PMID 23592263 (17):
- SDHD (succinate dehydrogenase complex subunit D)
- ATXN7L3B (ataxin 7 like 3B)
- HMGCS1 (3-hydroxy-3-methylglutaryl-CoA synthase 1)
- CNN2 (calponin 2)
- C8orf58 (chromosome 8 open reading frame 58)
- TMED7 (transmembrane p24 trafficking protein 7)
- STS (steroid sulfatase)
- PDIA6 (protein disulfide isomerase family A member 6)
- MGAT5 (alpha-1,6-mannosylglycoprotein 6-beta-N-acetylglucosaminyltransferase)
- TNPO1 (transportin 1)
- NUFIP2 (nuclear FMR1 interacting protein 2)
- TMEM170A (transmembrane protein 170A)
- SERINC3 (serine incorporator 3)
- ZNF275 (zinc finger protein 275)
- KLF10 (KLF transcription factor 10)
- ZNF426 (zinc finger protein 426)
- STARD7 (StAR related lipid transfer domain containing 7)

Weak evidence from PAR-CLIP, PMID 24398324 (9):
CNOT6 DCP2 POM121C RPRD2 TNRC6A UQCRFS1 ZNF281 ZNF485 ZNF669

Weak evidence from PAR-CLIP, PMID 26701625 (3):
PIK3R1 GRK2 GNAI3

Weak evidence from PAR-CLIP, PMID 27292025 (4):
- GTF3C4 (general transcription factor IIIC subunit 4)
- DYNLL2 (dynein light chain LC8-type 2)
- FSD1L (fibronectin type III and SPRY domain containing 1 like)
- TXNIP (thioredoxin interacting protein)

Weak evidence from Sequencing, PMID 20371350 (19):
- PCMTD2 (protein-L-isoaspartate (D-aspartate) O-methyltransferase domain containing 2)
- ANKRD17 (ankyrin repeat domain 17)
- ZIC5 (Zic family zinc finger 5)
- ARFIP1 (ARF interacting protein 1)
- CPEB3 (cytoplasmic polyadenylation element binding protein 3)
- MED4 (mediator complex subunit 4)
- MCFD2 (multiple coagulation factor deficiency 2, ER cargo receptor complex subunit)
- SNRPC (small nuclear ribonucleoprotein polypeptide C)
- CEPT1 (choline/ethanolamine phosphotransferase 1)
- SPTY2D1 (SPT2 chromatin protein domain containing 1)
- KIFBP (kinesin family binding protein)
- ACAT1 (acetyl-CoA acetyltransferase 1)
- STAT5B (signal transducer and activator of transcription 5B)
- AKAP11 (A-kinase anchoring protein 11)
- PNN (pinin, desmosome associated protein)
- BLOC1S2 (biogenesis of lysosomal organelles complex 1 subunit 2)
- G3BP1 (G3BP stress granule assembly factor 1)
- CCDC88C (coiled-coil and HOOK domain protein 88C)
- DHX57 (DExH-box helicase 57)

Weak evidence from flow, Microarray, PMID 20133741 (2):
E2F1, RB1

Weak evidence from qRT-PCR, Immunofluorescence, Immunohistochemistry, PMID 25518011 (1):
- ACVR2B (activin A receptor type 2B)
